BMP8B (Homo sapiens): relations recorded in Comparative Toxicogenomics Database
This database curates links between chemicals and genes. Its gene-to-gene pairs are inferred by rule, often only because both genes are linked to the same chemical, so the cited papers may not show a direct effect.

BMP8B has its expression controlled by TGFB1 [PMID 30165855].
BMP8B is affected by 17beta-estradiol [PMID 30165855]; CGP 52608 [PMID 28238834]; N(alpha)-methyl-L-tryptophan [PMID 31054353]; Resveratrol [PMID 23557933]; S-(1,2-dichlorovinyl)-L-cysteine [PMID 35811015]; Zinc deficiency [PMID 22171008]; aflatoxin B1 [PMID 27153756]; aristolochic acid A [PMID 33212167]; benzo[a]pyrene [PMID 27901495]; bisphenol A [PMID 31601247]; entinostat [PMID 27188386]; ethylbenzene [PMID 26018793]; ethylparaben [PMID 37690743]; lipopolysaccharide [PMID 35811015]; paraoxon [PMID 24413757]; toluene [PMID 26018793]; urethane [PMID 28818685]; valproic acid [PMID 19101580, 23179753, 24383497, 27188386, 28001369]; vorinostat [PMID 27188386]; xylene [PMID 26018793].
BMP8B is in a complex with RORA.